Regulated entity: ORC
Type: complex
Organism: Homo sapiens
Identifier: SIGNOR-C419
Members: ORC5, ORC4, ORC1, ORC2, ORC3, ORC6

Curated causal relations that act on it:
ORC1 (Origin recognition complex subunit 1) is a component of ORC (complex).
  Evidence (PMID 32808929; Homo sapiens): The dynamic nature of the human origin recognition complex revealed through five cryoEM structures Genome replication is initiated from specific origin sites established by dynamic events. The Origin Recognition Complex (ORC) is necessary for orchestrating the initiation process by binding to origin DNA, recruiting CDC6, and assembling the MCM replicative helicase on DNA. Here we report five cryoEM structures of the human ORC (HsORC) that illustrate the native flexibility of the complex.  The very first step of this initiation process is accomplished by DNA association with the Origin Recognition Complex (ORC), a six-subunit protein that forms a partial ring around origin DNA

ORC2 (Origin recognition complex subunit 2) is a component of ORC (complex).
  Evidence (PMID 32808929; Homo sapiens): The dynamic nature of the human origin recognition complex revealed through five cryoEM structures Genome replication is initiated from specific origin sites established by dynamic events. The Origin Recognition Complex (ORC) is necessary for orchestrating the initiation process by binding to origin DNA, recruiting CDC6, and assembling the MCM replicative helicase on DNA. Here we report five cryoEM structures of the human ORC (HsORC) that illustrate the native flexibility of the complex.  The very first step of this initiation process is accomplished by DNA association with the Origin Recognition Complex (ORC), a six-subunit protein that forms a partial ring around origin DNA

ORC3 (Origin recognition complex subunit 3) is a component of ORC (complex).
  Evidence (PMID 32808929; Homo sapiens): The dynamic nature of the human origin recognition complex revealed through five cryoEM structures Genome replication is initiated from specific origin sites established by dynamic events. The Origin Recognition Complex (ORC) is necessary for orchestrating the initiation process by binding to origin DNA, recruiting CDC6, and assembling the MCM replicative helicase on DNA. Here we report five cryoEM structures of the human ORC (HsORC) that illustrate the native flexibility of the complex.  The very first step of this initiation process is accomplished by DNA association with the Origin Recognition Complex (ORC), a six-subunit protein that forms a partial ring around origin DNA

ORC4 (Origin recognition complex subunit 4) is a component of ORC (complex).
  Evidence (PMID 32808929; Homo sapiens): The dynamic nature of the human origin recognition complex revealed through five cryoEM structures Genome replication is initiated from specific origin sites established by dynamic events. The Origin Recognition Complex (ORC) is necessary for orchestrating the initiation process by binding to origin DNA, recruiting CDC6, and assembling the MCM replicative helicase on DNA. Here we report five cryoEM structures of the human ORC (HsORC) that illustrate the native flexibility of the complex.  The very first step of this initiation process is accomplished by DNA association with the Origin Recognition Complex (ORC), a six-subunit protein that forms a partial ring around origin DNA

ORC5 (Origin recognition complex subunit 5) is a component of ORC (complex).
  Evidence (PMID 32808929; Homo sapiens): The dynamic nature of the human origin recognition complex revealed through five cryoEM structures Genome replication is initiated from specific origin sites established by dynamic events. The Origin Recognition Complex (ORC) is necessary for orchestrating the initiation process by binding to origin DNA, recruiting CDC6, and assembling the MCM replicative helicase on DNA. Here we report five cryoEM structures of the human ORC (HsORC) that illustrate the native flexibility of the complex.  The very first step of this initiation process is accomplished by DNA association with the Origin Recognition Complex (ORC), a six-subunit protein that forms a partial ring around origin DNA

ORC6 (Origin recognition complex subunit 6) is a component of ORC (complex).
  Evidence (PMID 32808929; Homo sapiens): The dynamic nature of the human origin recognition complex revealed through five cryoEM structures Genome replication is initiated from specific origin sites established by dynamic events. The Origin Recognition Complex (ORC) is necessary for orchestrating the initiation process by binding to origin DNA, recruiting CDC6, and assembling the MCM replicative helicase on DNA. Here we report five cryoEM structures of the human ORC (HsORC) that illustrate the native flexibility of the complex.  The very first step of this initiation process is accomplished by DNA association with the Origin Recognition Complex (ORC), a six-subunit protein that forms a partial ring around origin DNA